# Pyridoxine 5'-phosphate synthase (pdxJ, UniProt P0A794)

Organism: Escherichia coli K-12
EC: 2.6.99.2
Copies in the complex: 8

## Reactions catalysed
1-Deoxy-D-xylulose 5-phosphate + 2-Amino-3-phosphonopropionic acid => Pyridoxine 5'-phosphate + Phosphate + Hydrogen Ion + 2 Water

## Reactions it takes part in
pyridoxine 5'-phosphate synthase => Pyridoxine 5'-phosphate synthase

## Function
Involved in catalytic activity. Catalyzes the complicated ring closure reaction between the two acyclic compounds 1-deoxy-D-xylulose-5-phosphate (DXP) and 3-amino-2-oxopropyl phosphate (1-amino-acetone-3-phosphate or AAP) to form pyridoxine 5'-phosphate (PNP) and inorganic phosphate.